ESP1 (SGD:S000003330)
Organism: Saccharomyces cerevisiae S288C
Type: Gene Ontology causal activity model

Annotated activities:
- ESP1 has cysteine-type endopeptidase activity; input MCD1 [direct assay: PMID 11081625]
- ESP1 has cysteine-type endopeptidase activity; input REC8; part of meiosis II [direct assay: PMID 11081626]
- ESP1 acts in regulation of mitotic spindle elongation [mutant phenotype: PMID 18430955]
- ESP1 acts in mitotic sister chromatid segregation [mutant phenotype: PMID 9635435]
- ESP1 acts in negative regulation of protein localization to nucleolus (input CDC14) [mutant phenotype: PMID 14551257]
- ESP1 acts in positive regulation of exit from mitosis [mutant phenotype: PMID 14551257]
- ESP1 acts in apoptotic process [mutant phenotype: PMID 18321989]
Other statements:
- ESP1 (located in cytoplasm) [direct assay: PMID 11149918]
- ESP1 (located in mitochondrion) [high throughput direct assay: PMID 14576278]
- ESP1 (located in nucleus) [direct assay: PMID 11149918]
- ESP1 (located in spindle) [direct assay: PMID 11149918]